CCDC138 (Homo sapiens): relations recorded in Comparative Toxicogenomics Database

CCDC138 is affected by (+)-catechin [PMID 24763279]; (-)-epigallocatechin 3-gallate [PMID 22079256]; 2,3,7,8-tetrachlorodibenzodioxine [PMID 21632981]; FR900359 [PMID 37730182]; N(alpha)-methyl-L-tryptophan [PMID 31054353]; all-trans-retinoic acid [PMID 33167477]; azathioprine [PMID 22623647]; benzo[a]pyrene [PMID 32234424]; bis(2-ethylhexyl) phthalate [PMID 31163220]; cadmium atom [PMID 35301059]; caffeine [PMID 35688186]; calcitriol [PMID 21592394]; cisplatin [PMID 27392435]; copper(II) sulfate [PMID 19549813]; cyclosporin A [PMID 21632981, 25562108]; dicrotophos [PMID 28302478]; ethyl methanesulfonate [PMID 23649840]; formaldehyde [PMID 23649840]; hydralazine [PMID 17183730]; potassium chromate [PMID 22079256]; quercetin [PMID 21632981, 35688186]; silicon dioxide [PMID 25895662]; sunitinib [PMID 31533062]; testosterone [PMID 21592394]; valproic acid [PMID 17183730, 23179753, 25979313, 27188386, 28001369].
CCDC138 is affected by zoledronic acid [PMID 20977926].